Pathway: XMP biosynthesis via salvage pathway
Organism: Lactococcus lactis subsp. lactis (strain IL1403) (Streptococcus lactis)

Class: Purine metabolism

Sub-pathway: XMP from xanthine
Step 1 of 1: Xanthine phosphoribosyltransferase, gene xpt (LL1146), UniProt Q9CGF0, EC 2.4.2.22
  XMP + diphosphate = xanthine + 5-phospho-alpha-D-ribose 1-diphosphate [RHEA:10800]
  Location: Cytoplasm
  Function: Converts the preformed base xanthine, a product of nucleic acid breakdown, to xanthosine 5'-monophosphate (XMP), so it can be reused for RNA or DNA synthesis.
  Evidence for the pathway: by sequence model
